# LAMTOR2-LAMTOR3-MAP2K1 complex

Organism: Homo sapiens
Source: CORUM
Cell line: HeLa cells
Purification: anti tag coimmunoprecipitation; pull down; cosedimentation through density gradient
Reference: PMID 11266467

The interaction between p14 and MP1 suggests a MAPK scaffolding activity localized to the cytoplasmic surface of late endosomes/lysosomes, thereby combining catalytic scaffolding and subcellular compartmentalization as means to modulate MAPK signaling within a cell (PMID: 11266467).

Subunits (3):
- MAP2K1 (mitogen-activated protein kinase kinase 1): Dual specificity mitogen-activated protein kinase kinase 1
- LAMTOR3 (late endosomal/lysosomal adaptor, MAPK and MTOR activator 3): Ragulator complex protein LAMTOR3
- LAMTOR2 (late endosomal/lysosomal adaptor, MAPK and MTOR activator 2): Ragulator complex protein LAMTOR2

Synonyms: p14-Mp1-MEK1 complex
Functions: MAPK cascade; late endosome; mitogen-activated protein kinase kinase binding
